Pathway: GDP-D-glycero-alpha-D-manno-heptose biosynthesis
Organism: Campylobacter jejuni subsp. jejuni serotype O:2 (strain ATCC 700819 / NCTC 11168)

Class: Nucleotide-sugar biosynthesis

Sub-pathway: GDP-D-glycero-alpha-D-manno-heptose from D-glycero-alpha-D-manno-heptose 7-phosphate
Step 1 of 3: D-glycero-alpha-D-manno-heptose 7-phosphate kinase, gene hddA (Cj1425c), UniProt Q0P8I9, EC 2.7.1.168
  D-glycero-alpha-D-manno-heptose 7-phosphate + ATP = D-glycero-alpha-D-manno-heptose 1,7-bisphosphate + ADP + H(+) [RHEA:27570] PMID:31449400
  Function: Catalyzes the phosphorylation of D-glycero-alpha-D-manno-heptose 7-phosphate at the C-1 position to form D-glycero-alpha-D-manno-heptose 1,7-bisphosphate.
  Evidence for the pathway: experimental (PMID:31449400)
Step 2 of 3: D-glycero-alpha-D-manno-heptose-1,7-bisphosphate 7-phosphatase, gene gmhB (Cj1152c), UniProt Q6TG07, EC 3.1.3.83
  D-glycero-alpha-D-manno-heptose 1,7-bisphosphate + H2O = D-glycero-alpha-D-manno-heptose 1-phosphate + phosphate [RHEA:28522] PMID:31449400
  Cofactors: Mg(2+), Zn(2+)
  Location: Cytoplasm
  Function: Converts the D-glycero-alpha-D-manno-heptose 1,7-bisphosphate intermediate into D-glycero-alpha-D-manno-heptose 1-phosphate by removing the phosphate group at the C-7 position.
  Evidence for the pathway: experimental (PMID:31449400)
Step 3 of 3: D-glycero-alpha-D-manno-heptose 1-phosphate guanylyltransferase, gene hddC (Cj1423c), UniProt Q0P8J1, EC 2.7.7.71
  D-glycero-alpha-D-manno-heptose 1-phosphate + GTP + H(+) = GDP-D-glycero-alpha-D-manno-heptose + diphosphate [RHEA:27461] PMID:31449400
  Evidence for the pathway: experimental (PMID:31449400)
